Synthesis and feedback regulation of DHA‐containing PLs
Ferroptosis: The Demise of Cells Through Phospholipid Peroxidation. Shaojie Cui, et al. Adv Sci (Weinh). 2026 Apr;13(23). PMC13104129, F1

Synthesis and feedback regulation of DHA‐containing PLs. (A) In mammalian cells, DHA is incorporated into membrane PLs primarily through de novo synthesis via the Kennedy pathway. AGPAT3 catalyzes the incorporation of DHA‐CoA into lysophosphatidic acid (LPA) to generate DHA‐containing phosphatidic acid (PA), which is subsequently converted into DHA‐containing PLs (DHA‐PLs) through multiple reactions. (B) A feedback mechanism maintains DHA‐PL homeostasis by sensing excess DHA. Under basal conditions, UBXD8 forms a complex with AGPAT3 and promotes its activity to sustain adequate synthesis of DHA‐PLs. When cells are exposed to excess DHA, DHA binds to UBXD8 and disrupts the UBXD8‐AGPAT3 complex, thereby inhibiting AGPAT3 activity and preventing overproduction of DHA‐PLs. This feedback regulation helps maintain DHA‐PL homeostasis to protect cells from ferroptosis. This figure was created using BioRender (https://biorender.com/)
